An enzyme

[Reaction]
  (1) a 9-cis-epoxycarotenoid + O2 = 2-cis,4-trans-xanthoxin + a 12'-apo-carotenal
  (2) 9-cis-violaxanthin + O2 = 2-cis,4-trans-xanthoxin + (3S,5R,6S)-5,6-epoxy-3-hydroxy-5,6-dihydro-12'-apo-beta-caroten-12'-al
  (3) 9'-cis-neoxanthin + O2 = 2-cis,4-trans-xanthoxin + (3S,5R,6R)-5,6-dihydroxy-6,7-didehydro-5,6-dihydro-12'-apo-beta-caroten-12'-al

[Reactions in KEGG]
  9-cis-Epoxycarotenoid + Oxygen <=> Xanthoxin + 12'-apo-Carotenal (R09682)
  9-cis-Violaxanthin + Oxygen <=> Xanthoxin + C25-Epoxy-apo-aldehyde (R06953)
  9'-cis-Neoxanthin + Oxygen <=> Xanthoxin + C25-Allenic-apo-aldehyde (R06952)

[Substrates]
  9-cis-epoxycarotenoid; O2; 9-cis-violaxanthin; 9'-cis-neoxanthin

[Products]
  2-cis,4-trans-xanthoxin; 12'-apo-carotenal; (3S,5R,6S)-5,6-epoxy-3-hydroxy-5,6-dihydro-12'-apo-beta-caroten-12'-al; (3S,5R,6R)-5,6-dihydroxy-6,7-didehydro-5,6-dihydro-12'-apo-beta-caroten-12'-al

[Pathways]
  Carotenoid biosynthesis (map00906)
  Metabolic pathways (map01100)
  Biosynthesis of secondary metabolites (map01110)

This enzyme is 9-cis-epoxycarotenoid dioxygenase.
EC 1.13.11.51
Class: Oxidoreductases > Acting on single donors with incorporation of molecular oxygen (oxygenases) > With incorporation of two atoms of oxygen
Systematic name: 9-cis-epoxycarotenoid 11,12-dioxygenase
Also called: nine-cis-epoxycarotenoid dioxygenase; NCED; AtNCED3; PvNCED1; VP14

[Comment]
  Requires iron(II). Acts on 9-cis-violaxanthin and 9'-cis-neoxanthin but not on the all-trans isomers [2,3]. In vitro, it will cleave 9-cis-zeaxanthin. Catalyses the first step of abscisic-acid biosynthesis from carotenoids in chloroplasts, in response to water stress. The other enzymes involved in the abscisic-acid biosynthesis pathway are EC 1.1.1.288 (xanthoxin dehydrogenase), EC 1.2.3.14 (abscisic-aldehyde oxidase) and EC 1.14.14.137 [(+)-abscisic acid 8'-hydroxylase].

[Orthologs]
  9-cis-epoxycarotenoid dioxygenase (NCED, K09840): Arabidopsis NCED5, NCED9, NCED3, NCED6, NCED2, NCED4

[History]
  EC 1.13.11.51 created 2005

[References]
  Schwartz SH et al. Specific oxidative cleavage of carotenoids by VP14 of maize. Science 276:1872-4 (1997) PMID:9188535
  Tan BC et al. Genetic control of abscisic acid biosynthesis in maize. Proc Natl Acad Sci U S A 94:12235-40 (1997) PMID:9342392
  Qin X and Zeevaart JA. The 9-cis-epoxycarotenoid cleavage reaction is the key regulatory step of abscisic acid biosynthesis in water-stressed bean. Proc Natl Acad Sci U S A 96:15354-61 (1999) PMID:10611388
  Thompson AJ et al. Ectopic expression of a tomato 9-cis-epoxycarotenoid dioxygenase gene causes over-production of abscisic acid. Plant J 23:363-74 (2000) PMID:10929129
  Iuchi S et al. Regulation of drought tolerance by gene manipulation of 9-cis-epoxycarotenoid dioxygenase, a key enzyme in abscisic acid biosynthesis in Arabidopsis. Plant J 27:325-33 (2001) PMID:11532178
  Iuchi S et al. Regulation of drought tolerance by gene manipulation of 9-cis-epoxycarotenoid dioxygenase, a key enzyme in abscisic acid biosynthesis in Arabidopsis. Plant J 30:611 (2002) PMID:11532178
